1700017D01Rik: innate immunity interactions
Curated in InnateDB. Organism: Mus musculus.

Stat4 interacts with 1700017D01Rik (transcriptional regulation; 1700017D01Rik dna). chromatin immunoprecipitation array, T cell, PMID 19710469